Organism: Staphylococcaceae
Source: RegPrecise 3
Regulator type: Transcription factor
Regulation mode: activator
Genomes: Staphylococcus aureus subsp. aureus N315 (3 genes); Staphylococcus epidermidis ATCC 12228 (3 genes); Staphylococcus haemolyticus JCSC1435 (3 genes); Staphylococcus saprophyticus subsp. saprophyticus ATCC 15305 (3 genes); Staphylococcus carnosus subsp. carnosus TM300 (3 genes); Staphylococcus capitis SK14 (3 genes)
Most common sites: TTCTAATTATTAGAA, TTCTAATAATTAGAA, TTCTATTTTTTAGAT, ATCTAAAAAATAGAA, ATATATAAATTAGAT, ATCTAATTTATATAT

Regulated gene orthologs, most conserved first:
- gltB (glutamate synthase large subunit): 6 of 6 genomes (SA0430, SE2312, SH2540, SSP2284, Sca_0105, STACA0001_1494)
- gltD (glutamate synthase small subunit): 6 of 6 genomes (SA0431, SE2311, SH2539, SSP2283, Sca_0106, STACA0001_1495)
- gltC (transcription activator of glutamate synthase operon): 6 of 6 genomes (SA0429, SE2313, SH2541, SSP2285, Sca_0104, STACA0001_1493)

Regulog: GltC - Staphylococcaceae
Biological process: Glutamate metabolism
Effector: 2-oxoglutarate; Glutamate
Regulator family: LysR
